F2-Isoprostanes
Mus musculus, Comparative Toxicogenomics Database, MeSH D028441

Interactions in context:
- APP protein results in increased abundance of F2-Isoprostanes (PMID 21704645)
- CXCL12 protein inhibits the reaction [APP protein results in increased abundance of F2-Isoprostanes] (PMID 21704645)
- CXCL2 protein inhibits the reaction [APP protein results in increased abundance of F2-Isoprostanes] (PMID 21704645)
- CYP1A1 gene mutant form promotes the reaction [Oxygen results in increased abundance of F2-Isoprostanes] (PMID 24893714)
- GPX1 protein affects the reaction [Diquat results in increased abundance of F2-Isoprostanes] (PMID 10490281)
- [HFE gene mutant form co-treated with TFR2 gene mutant form] results in increased abundance of F2-Isoprostanes (PMID 22383097)
- HFE gene mutant form results in increased abundance of F2-Isoprostanes (PMID 22383097)
- NQO1 protein affects the metabolism of F2-Isoprostanes (PMID 19059883)
- POR protein affects the reaction [Benzo(a)pyrene results in increased abundance of F2-Isoprostanes] (PMID 21987461)
- PROP1 gene mutant form results in decreased abundance of F2-Isoprostanes (PMID 19414510)
- TFR2 gene mutant form results in increased abundance of F2-Isoprostanes (PMID 22383097)
